Cholesterol-Lowering Phytochemicals: Targeting the Mevalonate Pathway for Anticancer Interventions
Cholesterol-Lowering Phytochemicals: Targeting the Mevalonate Pathway for Anticancer Interventions. Kagiso Laka, et al. Front Genet. 2022;13:841639. PMC8981032, F3

The link between p53 and the mevalonate pathway in cancer cells. This figure illustrates how the mevalonate pathway contributes to tumorigenesis using various enzymes or end products. Mutant-p53 upregulates this pathway by activating sterol regulatory element-binding protein (SREBP), 3-hydroxy-3-methylglutharyl-coenzyme A (HMG-CoA); 3-hydroxy-3-methylglutaryl-CoA reductase (HMGCR); isopentenyl pyrophosphate (IPP); Geranyl pyrophosphate (GPP); farnesyl pyrophosphate (FPP); geranylgeranyl pyrophosphate (GGPP); SREBP cleavage-activating protein (SCAP) [7].
